CEM1 (SGD:S000000863)
GO-CAM causal activity model. Organism: Saccharomyces cerevisiae S288C.

Annotated activities:
- CEM1 has 3-oxoacyl-[acyl-carrier-protein] synthase activity [sequence alignment: PMID 15668256]
- CEM1 acts in fatty acid biosynthetic process [sequence alignment: PMID 15668256]
Other statements:
- CEM1 (located in mitochondrion) [high throughput direct assay: PMID 14562095]